AZ10606120
Homo sapiens, Comparative Toxicogenomics Database, MeSH C000602458

AZ10606120 results in decreased activity of protein:
- P2RX7 (PMID 30545933)

Interactions in context:
- AZ10606120 inhibits the reaction [Adenosine Triphosphate promotes the reaction [Cesium-137 results in decreased expression of DUSP1 protein]] (PMID 32941855)
- AZ10606120 inhibits the reaction [Adenosine Triphosphate promotes the reaction [Cesium-137 results in decreased expression of DUSP6 protein]] (PMID 32941855)
- AZ10606120 inhibits the reaction [Adenosine Triphosphate promotes the reaction [Cesium-137 results in increased expression of and affects the localization of H2AX protein modified form]] (PMID 32941855)
- AZ10606120 inhibits the reaction [Adenosine Triphosphate promotes the reaction [Cesium-137 results in increased phosphorylation of MAPK1 protein]] (PMID 32941855)
- AZ10606120 inhibits the reaction [Adenosine Triphosphate promotes the reaction [Cesium-137 results in increased phosphorylation of MAPK3 protein]] (PMID 32941855)
- AZ10606120 inhibits the reaction [Adenosine Triphosphate results in increased activity of P2RX7 protein] (PMID 30545933)
- AZ10606120 inhibits the reaction [Adenosine Triphosphate promotes the reaction [Cesium-137 results in increased expression of and affects the localization of TP53BP1 protein]] (PMID 32941855)

Effects on cell and tissue processes:
- AZ10606120 inhibits the reaction [Adenosine Triphosphate inhibits the reaction [Cesium-137 results in increased negative regulation of cell population proliferation]], in Bronchi, Epithelial Cells, Cell Line, Transformed (PMID 32941855)
- AZ10606120 inhibits the reaction [[Adenosine Triphosphate results in increased activity of P2RX7 protein] which results in increased positive regulation of cell death], in HEK293 Cells (PMID 30545933)
- AZ10606120 inhibits the reaction [Adenosine Triphosphate results in increased positive regulation of double-strand break repair], in Bronchi, Epithelial Cells, Cell Line, Transformed, Chromosomes (PMID 32941855)
- AZ10606120 inhibits the reaction [[Adenosine Triphosphate results in increased positive regulation of double-strand break repair] inhibits the reaction [Cesium-137 results in increased expression of and affects the localization of H2AX protein modified form]], in Bronchi, Epithelial Cells, Cell Line, Transformed, Chromosomes (PMID 32941855)
- AZ10606120 inhibits the reaction [[Adenosine Triphosphate results in increased positive regulation of double-strand break repair] inhibits the reaction [Cesium-137 results in increased expression of and affects the localization of TP53BP1 protein]], in Bronchi, Epithelial Cells, Cell Line, Transformed, Chromosomes (PMID 32941855)
